fsb (ZFIN:ZDB-GENE-070427-12)
GO-CAM causal activity model. Organism: Danio rerio.

Annotated activities:
- ZDB-GENE-070427-12 acts causally upstream of or within inner ear morphogenesis [PMID 17574823]